MNXR109726: 1-hydroxy-2-naphthoate,NADH:oxygen oxidoreductase (2-hydroxylating, decarboxylating)

Reaction: 1-hydroxy-2-naphthoate (MNXM1091677) + NADH (MNXM10) + 2 H(+) (MNXM1) + O2 (MNXM735438) = CO2 (MNXM13) + naphthalene-1,2-diol (MNXM842) + NAD(+) (MNXM8) + H2O (WATER)
Mass and charge balanced.
Compounds:
- 1-hydroxy-2-naphthoate (MNXM1091677; chebi:15992), C11H7O3, charge -1, SMILES O=C([O-])C1=CC=C2C=CC=CC2=C1O
- NADH (MNXM10; chebi:57945), C21H27N7O14P2, charge -2, SMILES NC(=O)C1=CN([C@@H]2O[C@H](COP(=O)([O-])OP(=O)([O-])OC[C@H]3O[C@@H](N4C=NC5=C4N=CN=C5N)[C@H](O)[C@@H]3O)[C@@H](O)[C@H]2O)C=CC1
- H(+) (MNXM1; mnx:PROTON), H, charge 1, SMILES [H+]
- O2 (MNXM735438; chebi:15379), O2, charge 0, SMILES O=O
- CO2 (MNXM13; chebi:16526), CO2, charge 0, SMILES O=C=O
- naphthalene-1,2-diol (MNXM842; chebi:17435), C10H8O2, charge 0, SMILES OC1=C(O)C2=CC=CC=C2C=C1
- NAD(+) (MNXM8; chebi:57540), C21H26N7O14P2, charge -1, SMILES NC(=O)C1=CC=C[N+]([C@@H]2O[C@H](COP(=O)([O-])OP(=O)([O-])OC[C@H]3O[C@@H](N4C=NC5=C4N=CN=C5N)[C@H](O)[C@@H]3O)[C@@H](O)[C@H]2O)=C1
- H2O (WATER; mnx:WATER), H2O, charge 0, SMILES [H]O[H]
EC numbers: 1.14.13.1 (salicylate 1-monooxygenase); 1.14.13.135 (1-hydroxy-2-naphthoate hydroxylase)

The same reaction in each source database:
- KEGG R05632 (1-hydroxy-2-naphthoate,NADH:oxygen oxidoreductase (2-hydroxylating, decarboxylating)): 1-Hydroxy-2-naphthoate + NADH + H+ + Oxygen <=> Naphthalene-1,2-diol + CO2 + NAD+ + H2O
- Rhea 31271: 1-hydroxy-2-naphthoate + NADH + O2 + 2 H(+) = naphthalene-1,2-diol + CO2 + NAD(+) + H2O
- ModelSEED rxn03906 (1-hydroxy-2-naphthoate,NADH:oxygen oxidoreductase (2-hydroxylating, decarboxylating); 1-hydroxy-2-naphthoate hydroxylase; 1-hydroxy-2-naphthoate,NAD(P)H:oxygen oxidoreductase (2-hydroxylating, decarboxylating); 1-hydroxy-2-naphthoic acid hydroxylase; R05632): NADH + O2 + 2 H+ + 1-Hydroxy-2-naphthoate = H2O + NAD + CO2 + 1,2-Naphthalenediol
